Automatic matches of the figure's words to Homo sapiens gene names (unchecked): PTEN, PDK1, RAC1, CDC42, TSC2, TSC1, RHEB, MDM2, BAD

Caption: The phosphatidylinositol 3—kinase (PI3K) signaling pathway. Activated receptor tyrosine kinases (RTKs) recruit and activate PI3K, leading to increased phosphatidylinositol-3,4,5-trisphosphate (PIP3) levels. PIP3 recruits many proteins to the membrane by binding to their pleckstrin homology (PH) domains, including the serine/threonine kinases AKT, 3-phosphoinositide-dependent kinase (PDK1), and the phosphatase PH domain and leucine rich repeat protein phosphatase (PHLPP). Membrane-bound AKT is rendered fully active through its phosphorylation by PDK1 and the rapamycin-insensitive mammalian target of rapamycin (mTOR) complex (mTORC2), and it is inactivated when dephosphorylated by PHLPP. Activated AKT may phosphorylate a range of substrates, thereby activating or inhibiting these targets and resulting in cellular growth, survival, and proliferation through various mechanisms. PI3K can also regulate downstream targets, such as RAC1/CDC42, in an AKT-independent manner. Activation of the rapamycin-sensitive mTOR complex (mTORC1) is inhibited by the tuberous sclerosis complex (TSC1 and TSC2) 1 and 2, which can be regulated by AKT as well as through PI3K-independent signaling from LKB1 and AMP-activated protein kinase (AMPK). Abbreviations: GSK, glycogen synthase kinase; NF-κB, nuclear factor—κ B; PIP2, phosphatidylinositol-4,5 bisphosphate; RAC1, Ras-related C3 botulinum toxin substrate 1.
Paper: PTEN and the PI3-Kinase Pathway in Cancer. Nader Chalhoub, et al. Annu Rev Pathol. ;4:127-150. PMC2710138, Figure 2
Pathway figure: Phosphatidylinositol 3—kinase (PI3K) signaling pathway
